Organism: Homo sapiens

Complexes listed under this subunit:
[this subunit], RAPGEF6 [PDB; PDB:3lny]
[this subunit] x6 [PDB; PDB:3lnx, PDB:5glj]

Subunit: PTPN13